4 reactions in ModelSEED biochemistry, ordered through shared intermediates.

1. unnamed reaction (rxn43244): Phenol + 2-pyrone-6-carboxylate => (2Z,4E)-2-hydroxy-6-oxo-6-phenoxyhexa-2,4-dienoate
2. unnamed reaction (rxn43856): NADPH + O2 + H+ + diphenyl ether => NADP + (1S,2S)-3-phenoxycyclohexa-3,5-diene-1,2-diol
3. unnamed reaction (rxn43591): NAD + (1S,2S)-3-phenoxycyclohexa-3,5-diene-1,2-diol => NADH + H+ + diphenyl ether 2,3-diol. EC 1.3.1.56
4. unnamed reaction (rxn45212): O2 + diphenyl ether 2,3-diol => H+ + (2Z,4E)-2-hydroxy-6-oxo-6-phenoxyhexa-2,4-dienoate

These steps belong to the MetaCyc pathway diphenyl ethers degradation.
Classes: Aromatic Compound Degradation; Degradation/Utilization/Assimilation